Organism: Homo sapiens
Source: CollecTRI2
Regulator class: candidate transcription cofactor
Content: signed links from curated resources and from text mining of abstracts (ExTRI2); counts in brackets are statements of an increase or a decrease

Targets with no sign in the literature, given a positive sign by the database's default rules (1):
- PRDX5 (peroxiredoxin 5): ExTRI2; PMID 33369765

Regulator: HMGN4 (high mobility group nucleosomal binding domain 4)
